ZBTB24: pathway-derived functional interactions
Reactome functional interaction network. Organism: Homo sapiens.

- ZBTB24 is acted on by [expression control] ELF1, EP300.